Automatic matches of the figure's words to Homo sapiens gene names (unchecked): SELE, SELL, SELP, TFPI, VWF, C5, C5AR1, C3, ERVK-2, P4HB, PADI1, PDIA2

Caption: Principles of immunothrombosis. Monocytes and their microvesicles release activated intravascular tissue factor (TF) in response to pathogen-associated molecular patterns (PAMPs) or damage-associated molecular patterns (DAMPs), which initiates the extrinsic pathway of coagulation. Activated platelets and endothelium secrete protein disulfide isomerase (PDI), which activates microvesicle-derived TF. Interaction between P-selectin on activated platelets and P-selectin glycoprotein ligand (PSGL) on leukocytes enhance recruitment of leukocytes and increase TF production. Neutrophil extracellular traps (NETs) provide a scaffold consisting of DNA, histones, and neutrophil serine proteases, and they support immunothrombosis through several pathways. (1) NETs bind to von Willebrand factor (vWF) and support the recruitment of platelets; (2) Histones H3 and H4 on NETs can trigger the activation of platelets; (3) NETs bind to TF leading to TF-mediated thrombingeneration through the extrinsic pathway (dotted arrow); (4) Neutrophil elastase and other neutrophil serine proteases cleave and inactivate anticoagulants, including TF pathway inhibitor and thrombomodulin; and (5) NETs can directly activate factor XII (the contact pathway of coagulation) mediated by platelet-derived polyphosphates (PolyP). The complement system (specifically the activated complement components C3a and C5a) also enhances platelet activation. TFPI: Tissue factor pathway inhibitor. Citation: Jayarangaiah A, Kariyanna PT, Chen X, Jayarangaiah A, Kumar A. COVID-19-Associated Coagulopathy: An Exacerbated Immunothrombosis Response. Clin Appl Thromb Hemost 2020; 26: 1076029620943293. Copyright ©The Author(s) 2020. Published by SAGE.
Paper: COVID-19 and the heart. Andrew Xanthopoulos, et al. World J Clin Cases. 2022 Oct 6;10(28):9970-9984. PMC9561576, F3
Pathway figure: COVID-19 and the heart
